Reaction: 2(S)-Amino-4-[(2S,4S)-2,4,5-trihydroxy-3-oxo-pentylsulfanyl]-butyric acid <-> Homocysteine + 4,5-Dihydroxy-2,3-pentanedione (SABIO-RK)

Bacillus subtilis: S-ribosylhomocysteine lyase (EC 4.4.1.21), luxS (O34667). Source: Probing the catalytic mechanism of S-ribosylhomocysteinase (LuxS) with catalytic intermediates and substrate analogues (PMID 19099445).
  2(S)-Amino-4-[(2S,4S)-2,4,5-trihydroxy-3-oxo-pentylsulfanyl]-butyric acid => Homocysteine + 4,5-Dihydroxy-2,3-pentanedione; cofactor Co2+; rate law Michaelis-Menten; recombinant; pH 7, 22 °C; Km(2(S)-Amino-4-[(2S,4S)-2,4,5-trihydroxy-3-oxo-pentylsulfanyl]-butyric acid) 3.6e-06 ± 1e-07 M, kcat 0.038 ± 0.001 s^-1, kcat/Km(2(S)-Amino-4-[(2S,4S)-2,4,5-trihydroxy-3-oxo-pentylsulfanyl]-butyric acid) 1.1e+04 M^-1 s^-1, concentration(2(S)-Amino-4-[(2S,4S)-2,4,5-trihydroxy-3-oxo-pentylsulfanyl]-butyric acid) 0 to 0.001 M, concentration(unknown compound) 5e-07 M
Escherichia coli: S-ribosylhomocysteine lyase (EC 4.4.1.21), luxS (P45578). Source: Probing the catalytic mechanism of S-ribosylhomocysteinase (LuxS) with catalytic intermediates and substrate analogues (PMID 19099445).
  2(S)-Amino-4-[(2S,4S)-2,4,5-trihydroxy-3-oxo-pentylsulfanyl]-butyric acid => 4,5-Dihydroxy-2,3-pentanedione + Homocysteine; cofactor Co2+; rate law Michaelis-Menten; recombinant; pH 7, 22 °C; Km(2(S)-Amino-4-[(2S,4S)-2,4,5-trihydroxy-3-oxo-pentylsulfanyl]-butyric acid) 0.00017 ± 3e-05 M, concentration(unknown compound) 5e-07 M, kcat/Km(2(S)-Amino-4-[(2S,4S)-2,4,5-trihydroxy-3-oxo-pentylsulfanyl]-butyric acid) 2300 M^-1 s^-1, concentration(2(S)-Amino-4-[(2S,4S)-2,4,5-trihydroxy-3-oxo-pentylsulfanyl]-butyric acid) 0 to 0.001 M, kcat 0.4 ± 0.06 s^-1
Vibrio harveyi: S-ribosylhomocysteine lyase (EC 4.4.1.21). Source: Probing the catalytic mechanism of S-ribosylhomocysteinase (LuxS) with catalytic intermediates and substrate analogues (PMID 19099445).
  2(S)-Amino-4-[(2S,4S)-2,4,5-trihydroxy-3-oxo-pentylsulfanyl]-butyric acid => 4,5-Dihydroxy-2,3-pentanedione + Homocysteine; cofactor Co2+; rate law Michaelis-Menten; recombinant; pH 7, 22 °C; concentration(2(S)-Amino-4-[(2S,4S)-2,4,5-trihydroxy-3-oxo-pentylsulfanyl]-butyric acid) 0 to 0.001 M, kcat/Km(2(S)-Amino-4-[(2S,4S)-2,4,5-trihydroxy-3-oxo-pentylsulfanyl]-butyric acid) 2.4e+04 M^-1 s^-1, concentration(unknown compound) 5e-07 M, Km(2(S)-Amino-4-[(2S,4S)-2,4,5-trihydroxy-3-oxo-pentylsulfanyl]-butyric acid) 2.7e-05 ± 2e-06 M, kcat 0.64 ± 0.02 s^-1
  2(S)-Amino-4-[(2S,4S)-2,4,5-trihydroxy-3-oxo-pentylsulfanyl]-butyric acid => Homocysteine + 4,5-Dihydroxy-2,3-pentanedione; cofactor Co2+
  2(S)-Amino-4-[(2S,4S)-2,4,5-trihydroxy-3-oxo-pentylsulfanyl]-butyric acid => 4,5-Dihydroxy-2,3-pentanedione + Homocysteine; cofactor Co2+